Circulating N-formylmethionine and metabolic shift in critical illness: a multicohort metabolomics study
Circulating N-formylmethionine and metabolic shift in critical illness: a multicohort metabolomics study. Martin Ingi Sigurdsson, et al. Crit Care. 2022;26:321. PMC9580206, F3

Energy utilization pathways during cell stress. In response to cell stress, adipose and muscle tissue catabolism releases free fatty acids (FAA) and branch chain amino acid metabolites (BCAA) into circulation (steps 1 and 2). Free fatty acids and branch chain amino acid metabolites are taken up by the liver (step 3). Metabolic switch including utilization of branch chain amino acid metabolites in the TCA cycle, pentose phosphate pathway activation, and incomplete fatty acid oxidation resulting in energy production, redox regulation, biosynthesis, and production of circulating short-chain acylcarnitines
